heterodisulfide reductase subunit B2
KEGG ortholog K03389
Symbol: hdrB2
EC: 1.8.7.3, 1.8.98.4, 1.8.98.5, 1.8.98.6

Reactions catalysed:
  Coenzyme B + Coenzyme M + 2 Coenzyme F420 + 2 Reduced ferredoxin + 2 H+ <=> Coenzyme M 7-mercaptoheptanoylthreonine-phosphate heterodisulfide + 2 Reduced coenzyme F420 + 2 Oxidized ferredoxin (R11928)
  Coenzyme B + Coenzyme M + 2 Oxidized ferredoxin <=> Coenzyme M 7-mercaptoheptanoylthreonine-phosphate heterodisulfide + 2 Reduced ferredoxin + 2 H+ (R11931)
  Coenzyme B + Coenzyme M + 2 Reduced ferredoxin + 2 H+ <=> Coenzyme M 7-mercaptoheptanoylthreonine-phosphate heterodisulfide + 2 Oxidized ferredoxin + 2 Hydrogen (R11943)
  Coenzyme B + Coenzyme M + 2 Reduced ferredoxin + 2 CO2 + 2 H+ <=> Coenzyme M 7-mercaptoheptanoylthreonine-phosphate heterodisulfide + 2 Oxidized ferredoxin + 2 Formate (R11944)

Pathways:
  Methane metabolism (map00680)
  Metabolic pathways (map01100)
  Microbial metabolism in diverse environments (map01120)
  Carbon metabolism (map01200)

Modules:
  Methanogenesis, methanol => methane (M00356)
  Methanogenesis, acetate => methane (M00357)
  Methanogenesis, methylamine/dimethylamine/trimethylamine => methane (M00563)
  Methanogenesis, CO2 => methane (M00567)

Functional classification:
  Enzymes > 1. Oxidoreductases > 1.8  Acting on a sulfur group of donors > 1.8.7  With an iron-sulfur protein as acceptor > 1.8.7.3  ferredoxin:CoB-CoM heterodisulfide reductase
  Enzymes > 1. Oxidoreductases > 1.8  Acting on a sulfur group of donors > 1.8.98  With other, known, physiological acceptors > 1.8.98.4  coenzyme F420:CoB-CoM heterodisulfide,ferredoxin reductase
  Enzymes > 1. Oxidoreductases > 1.8  Acting on a sulfur group of donors > 1.8.98  With other, known, physiological acceptors > 1.8.98.5  H2:CoB-CoM heterodisulfide,ferredoxin reductase
  Enzymes > 1. Oxidoreductases > 1.8  Acting on a sulfur group of donors > 1.8.98  With other, known, physiological acceptors > 1.8.98.6  formate:CoB-CoM heterodisulfide,ferredoxin reductase

Cross-references:
  COG: COG2048

References:
  Hedderich R et al. Purification and properties of heterodisulfide reductase from Methanobacterium thermoautotrophicum (strain Marburg). Eur J Biochem 193:255-61 (1990) PMID:2121478
  Setzke E et al. H2: heterodisulfide oxidoreductase complex from Methanobacterium thermoautotrophicum. Composition and properties. Eur J Biochem 220:139-48 (1994) PMID:8119281
  Mander GJ et al. Two distinct heterodisulfide reductase-like enzymes in the sulfate-reducing archaeon Archaeoglobus profundus. Eur J Biochem 271:1106-16 (2004) doi:10.1111/j.1432-1033.2004.04013.x
